lavrentovich1 (SBML model, repository ICB-DCM/solverstudy)

Compartments: Endoplasmic Reticulum (size 1) GO:0005783; Cytoplasm (size 1) GO:0005737

Species
- Cytoplasmic Calcium: symbol X; in Cytoplasm; initial 0.1; CHEBI:29108; KEGG C00076
- Calcium in ER: symbol Y; in Endoplasmic Reticulum; initial 1.5; CHEBI:29108; KEGG C00076
- IP3: symbol Z; in Cytoplasm; initial 0.1; CHEBI:16595; KEGG C01245

Reactions
1. vin: (nothing) => Cytoplasmic Calcium
   rate = compartment * vin
   GO:0007204, GO:0006816
2. Calcium export from cell: Cytoplasmic Calcium => (nothing)
   rate = compartment * kout * X
   GO:0051481
3. CICR: Calcium in ER => Cytoplasmic Calcium
   modifier: IP3 (raises the rate)
   rate = ER * 4 * vM3 * k_CaA^n * X^n / ((X^n + k_CaA^n) * (X^n + k_CaI^n)) * Z^m / (Z^m + kip3^m) * (Y - X)
   GO:0048763
4. serca: Cytoplasmic Calcium => Calcium in ER
   rate = compartment * vM2 * X^2 / (X^2 + k2^2)
   GO:0005388
5. Leak flux: Calcium in ER => Cytoplasmic Calcium
   rate = ER * kf * (Y - X)
   GO:0022840, GO:0007204
6. PLC: (nothing) => IP3
   modifier: Cytoplasmic Calcium (raises the rate)
   rate = compartment * vp * X^2 / (X^2 + kp^2)
   GO:0004435, GO:0032957
7. IP3 degradation: IP3 => (nothing)
   rate = compartment * kdeg * Z

Parameters
k2 = 0.1 uM; k_CaA = 0.15 uM; k_CaI = 0.15 uM; kdeg = 0.08 sec 1; kf = 0.5 sec 1; kip3 = 0.1 uM; kout = 0.5 sec 1; kp = 0.3 uM; m = 2.2; n = 2.02; vM2 = 15 uM sec 1; vM3 = 40 sec 1
vin = 0.05 uM sec 1; vp = 0.05 uM sec 1